Pathway figure: Working summary of the study
Paper: Inhibiting HMGCR represses stemness and metastasis of hepatocellular carcinoma via Hedgehog signaling. Zhirong Zhang, et al. Genes Dis. 2024 Sep;11(5). PMC11252768, F8
Possible Homo sapiens genes, matched automatically to the figure's text: HMGCR, SMO, SUFU, GLI1

Caption: Working summary of the study. Schematic depiction of the underlying mechanism that HMGCR activates the Hedgehog signaling pathway to promote self-renewal and metastasis of hepatocellular carcinoma
